Data on one enzyme class from the literature (BRENDA) (part 1 of 11)
Reaction: guanosine 3',5'-cyclic phosphate + H2O = GMP

Enzyme: EC 3.1.4.35: 3',5'-cyclic-GMP phosphodiesterase.
Class: Hydrolases > Acting on ester bonds > Phosphoric-diester hydrolases
Synonyms: phosphodiesterase, phosphodiesterase, guanosine cyclic 3',5'-phosphate, cyclic GMP phosphodiesterase, guanosine cyclic 3',5'-phosphate phosphodiesterase, cGMP-PDE, phosphodiesterase cGMP, cGMP phosphodiesterase, cyclic guanosine 3',5'-phosphate phosphodiesterase, cyclic 3',5'-GMP phosphodiesterase, cyclic guanosine 3',5'-monophosphate phosphodiesterase, cyclic guanosine monophosphate phosphodiesterase, 3',5'-cyclic GMP phosphodiesterase, cGMP-binding cGMP-specific phosphodiesterase, PDE5A1, type 5 phosphodiesterase, PDE5, cGMP-binding cGMP specific phosphodiesterase, PdeD, cGMP-stimulated phosphodiesterase, GbpA, cyclic GMP-phosphodiesterase, PDE6, cGMP-specific phosphodiesterase type 9, PDE9A, PDE9A1, PDE6alpha, PDE6beta, PDE6gamma, cGMP-specific cGMP-binding phosphodiesterase, phosphodiesterase 5 (cGMP-specific), PDE5A, phosphodiesterase 5, cGMP-specific PDE5, cGMP-selective phosphodiesterase, DdPDE3, cGMP-binding cGMP-specific PDE, type 9 cGMP-specific phosphodiesterase, cGMP binding phosphodiesterase, cG-PDE, cGMP-specific PDE, PDE9, phosphodiesterase-5, suPDE5, phosphodiesterase 9, gigh-affinity cGMP-specific 3',5'-cyclic phosphodiesterase 9A, type-5 phosphodiesterase, phosphodiesterase type 5, PDE-5, PDE6C, PDE6R, cGMP-phosphodiesterase-5, cGMP-specific phosphodiesterase, PDB5, xGMP-specific PDE, PfPDE1, PDE4, cGMP-specific phosphodiesterase-5, DmPDE6, Drosophila PDE6-like enzyme, cGMP-specific PDE5A1, 3',5'-cyclic guanosine monophosphate-specific phosphodiesterase, GMP-PDE, cGMP phosphodiesterase 6, PDE6B, PDEgamma, 3',5'-cyclic nucleotide phosphodiesterase 5, phosphodiesterase 6C, PDE6alpha', cGMP phosphodiesterase 6alpha' subunit, cyclic-GMP phosphodiesterase, PDE, cGMP-phosphodiesterase, PDE5/6, cyclic GMP hydrolyzing phosphodiesterase 5, cd-PDE5, phosphodiesterase subtype 5, phosphodiesterase-6, PDE5/PDE6cd, phosphodiesterase type-5, PDE6AB, cyclic guanosine monophosphate-specific phosphodiesterase 5, cGMP-specific phosphodiesterase 5, PDE-6, cGMP phosphodiesterase 5, phospho-diesterase-5, phosphodiesterase isoenzyme 5, cGMP phosphodiesterase6, PDEdelta, cGMP 3',5'-cyclic phosphodiesterase subunit delta, PDE6D, PrBP/delta, guanosine 3',5'-cyclicmonophosphate-specific PDE
KEGG pathways: Purine metabolism
Protein:
- Mus musculus, Rattus norvegicus, Bos taurus, Mycobacterium tuberculosis variant bovis, Mycolicibacterium smegmatis, Cavia porcellus, Bacillus licheniformis, Lithobates catesbeianus, Lithobates grylio, Rhinella marina, Dictyostelium discoideum, Homo sapiens, Canis lupus familiaris, Oryctolagus cuniculus, Drosophila melanogaster, Gallus gallus, Strongylocentrotus purpuratus, Sus scrofa, Danio rerio, Plasmodium falciparum, Rattus norvegicus Sprague-Dawley, Mus musculus C57/BL6J [Giorgi 1993, Francis 1988, Yamazaki 1988b, Deterre 1986, Bhatnager 1984, Hurley 1982a, Hurley 1982b, Methven 1980, Hwang 1974, Russell 1973, Caretta 1986, Sitaramayya 1983, Kawamura 1993, Artemyev 1996, Artemyev 1992, Whalen 1990, Srivastava 1995, Oppert 1991a, Thomas 1990, Natochin 1996, Arshavsky 1992, Udovichenko 1993, Tar 1994, Giorgi 1997, Otto-Bruc 1993]
- further papers [Oppert 1991b, Oppert 1991c, Tanaka 2002, Kuwayama 2001, Sudo 2000, Francis 2000, Okada 2002, Giordano 2001, Liu 2002, Senzaki 2001, Sopory 2003, O'Grady 2002, Ni 2001, Wang 2001, Burnett 2005, Buhimschi 2004, Day 2005, Ko 2004, Castro 2006, Mochida 2004, Kotera 2004, Scipioni 2005, Weeks 2005, Dell'Agli 2005, Mo 2004]
- further papers [Giordano 2004, Belmonte 2005, Pentia 2005, Keravis 2005, Su 2006, Mancina 2005, Blount 2004, Wunder 2005, Bender 2004, Waldkirch 2005, Werkstroem 2006, Uckert 2006, Day 2008, Almeida 2008, Domek-Lopacinska 2008, Eros 2008, Guo 2008, Wang 2008, Chan 2008, Davis 2008, Maschi 2008, Reingruber 2008, Nishiwaki 2008, Chen 2008, Song 2008]
- further papers [Goncalves 2009, Chen 2009, Tsertsvadze 2009, Tollefson 2010, Taylor 2009, Cortes-Gonzalez 2009, Matsumoto 2009, Tamimi 2010, Kim 2009, Murthy 2008b, Radovits 2009, Ibishev 2009, Schaefer 2009, Toque 2009, Sun 2010, Gotshall 2009, Kato 2009, Laties 2009, Barren 2009, Liu 2008, Korkmaz 2009, Sejima 2009, Koehler 2009, Gur 2008, Cheon 2009]
- further papers [Speranza 2009, Das 2008, Muradov 2009, Iseri 2009, Botha 2009, Okuyucu 2009, Hughes 2010, Pifarre 2010, Zou 2008, Donato 2009, Taylor 2008, Rybalkina 2010, Li 2009, Clark 2009, Al-Shaiji 2009, Crosby 2009, Wang 2009, Tsang 2011, Giachini 2011, Tosi 2011, Yamazaki 2010a, Yamazaki 2010b, Chu 2010, Kelly 2014, Kuechler 2018]
- further papers [Guo 2015]
- PDE5; PDE9; Homo sapiens [Bischoff 2004]
- PDE6; Bos taurus, Bos taurus PDE6 [Bischoff 2004]
- bullfrog; Lithobates catesbeianus [Kawamura 1986, Arshavsky 1992]
- frog; Rana sp. [Cote 2000]
- functional PDE6 not detected in Y79 retinoblastoma cells. Attempts to enhance iexpression with cell culture or with introduction of virus expressing PDE6 are not successful. The results indicate that expression of a fully active stable PDE6 enzyme requires other post-transcriptional events that do not occur or are inhibited in Y79 cells; no activity in Homo sapiens [White 2004]
- generation of transgenic animals with targeted expression of DmPDE6 to tubule type I (principal) cells. This reveals localization of DmPDE6 primarily at the apical membranes. Overexpression of DmPDE6 results in elevated cG-PDE activity and decreased tubule cGMP content. Such targeted overexpression of DmPDE6 creates a novel phenotype that manifests itself in inhibition of the active transport and efflux of cGMP by tubules; Drosophila sp. (in: flies) [Day 2006]

References:
[Giorgi 1993] Giorgi, M.; Caniglia, C.; Scarsella, G.; Augusti-Tocco, G. Characterization of 3':5' cyclic nucleotide phosphodiesterase activities of mouse neuroblastoma N18TG2 cells (1993), FEBS Lett., 324, 76-80.
[Francis 1988] Francis, S.H.; Corbin, J.D. Purification of cGMP-binding protein phosphodiesterase from rat lung (1988), Methods Enzymol., 159, 722-729.
[Yamazaki 1988b] Yamazaki, A.; Tatsumi, M.; Bitensky, M.W. Purification of rod outer segment GTP-binding protein subunits and cGMP phosphodiesterase by single-step column chromatography (1988), Methods Enzymol., 159, 702-710.
[Deterre 1986] Deterre, P.; Bigay, J.; Robert, M.; Pfister, C.; Kuhn, H.; Chabre, M. Activation of retinal rod cyclic GMP-phosphodiesterase by transducin: characterization of the complex formed by phosphodiesterase inhibitor and transducin alpha-subunit (1986), Proteins Struct. Funct. Genet., 1, 188-193.
[Kawamura 1986] Kawamura, S.; Murakami, M. Characterization of the light-induced increase in the Michaelis constant of the cGMP phosphodiesterase in frog rod outer segments (1986), Biochim. Biophys. Acta, 870, 256-266.
[Bhatnager 1984] Bhatnager, N.B.; Bhatnagar, R.; Venkitasubramanian, T.A. Characterization and metabolism of cyclic guanosine 35-monophosphate in Mycobacterium smegmatis (1984), Biochem. Biophys. Res. Commun., 121, 634-640.
[Hurley 1982a] Hurley, J.B.; Stryer, L. Purification and characterization of the gamma regulatory subunit of the cyclic GMP phosphodiesterase from retinal rod outer segments (1982), J. Biol. Chem., 257, 11094-11099.
[Hurley 1982b] Hurley, J.B. Isolation and assay of a phosphodiesterase inhibitor from retinal rod outer segments (1982), Methods Enzymol., 81, 542-547.
[Methven 1980] Methven, P.; Lemon, M.; Bhoola, K. The metabolism of cyclic nucleotides in the guinea-pig pancreas. Cyclic AMP phosphodiesterase and cyclic GMP phosphodiesterase (1980), Biochem. J., 186, 491-498.
[Hwang 1974] Hwang, T.C.; Clark, V.L.; Bernlohr, R.W. Guanosine 3',5'-cyclic monophosphate phosphodiesterase activity of Bacillus licheniformis (1974), Biochem. Biophys. Res. Commun., 58, 707-713.
[Russell 1973] Russell, T.R.; Terasaki, W.L.; Appleman, M.M. Separate phosphodiesterases for the hydrolysis of cyclic adenosine 3,5-monophosphate and cyclic guanosine 3,5-monophosphate in rat liver (1973), J. Biol. Chem., 248, 1334-1340.
[Caretta 1986] Caretta, A.; Stein, P.J. Light- and nucleotide-dependent binding of phosphodiesterase to rod disk membranes: correlation with light-scattering changes and vesicle aggregation (1986), Biochemistry, 25, 2335-2341.
[Sitaramayya 1983] Sitaramayya, A.; Liebman, P.A. Phosphorylation of rhodopsin and quenching of cyclic GMP phosphodiesterase activation by ATP at weak bleaches (1983), J. Biol. Chem., 258, 12106-12109.
[Kawamura 1993] Kawamura, S. Rhodopsin phosphorylation as a mechanism of cyclic GMP phosphodiesterase regulation by S-modulin (1993), Nature, 362, 855-857.
[Artemyev 1996] Artemyev, N.O.; Natochin, M.; Busman, M.; Schey, K.L.; Ha mM, H.E. Mechanism of photoreceptor cGMP phosphodiesterase inhibition by its gamma subunits (1996), Proc. Natl. Acad. Sci. USA, 93, 5407-5412.
[Artemyev 1992] Artemyev, N.O.; Hamm, H.E. Two-site high-affinity interaction between inhibitory and catalytic subunits of rod cyclic GMP phosphodiesterase (1992), Biochem. J., 283, 273-279.
[Whalen 1990] Whalen, M.M.; Bitensky, M.W.; Takemoto, D.J. The effect of the gamma-subunit of the cyclic GMP phosphodiesterase of bovine and frog (Rana catesbiana) retinal rod outer segments on the kinetic parameters of the enzyme (1990), Biochem. J., 265, 655-658.
[Srivastava 1995] Srivastava, D.; Fox, D.A.; Hurwitz, R.L. Effects of magnesium on cyclic GMP hydrolysis by the bovine retinal rod cyclic GMP phosphodiesterase (1995), Biochem. J., 308, 653-658.
[Oppert 1991a] Oppert, B.; Cunnick, J.M.; Hurt, D.; Tamoto, D.J. Identification of the retinal cyclic GMP phosphodiesterase inhibitory gamma-subunit interaction sites on the catalytic alpha-subunit (1991), J. Biol. Chem., 266, 16607-16613.
[Thomas 1990] Thomas, M.K.; Francis, S.H.; Corbin, J.D. Characterization of a purified bovine lung cGMP-binding cGMP phosphodiesterase (1990), J. Biol. Chem., 265, 14964-14970.
[Natochin 1996] Natochin, M.; Artemyev, N.O. An interface of interaction between photoreceptor cGMP phosphodiesterase catalytic subunits and inhibitory gamma subunits (1996), J. Biol. Chem., 271, 19964-19969.
[Arshavsky 1992] Arshavsky, V.Y.; Dumke, C.L.; Bownds, M.D. Noncatalytic cGMP-binding sites of amphibian rod cGMP phosphodiesterase control interaction with its inhibitory gamma-subunits (1992), J. Biol. Chem., 267, 24501-24507.
[Udovichenko 1993] Udovichenko, I.P.; Cunnick, J.; Gonzales, K.; Takemoto, D.J. Phosphorylation of bovine rod photoreceptor cyclic GMP phosphodiesterase (1993), Biochem. J., 295, 49-55.
[Tar 1994] Tar, A.; Ting, T.D.; Ho, Y.K. Purification of bovine retinal cGMP phosphodiesterase (1994), Methods Enzymol., 238, 3-12.
[Giorgi 1997] Giorgi, M.; Girodano, D.; Caniglia, C.; Biagioni, S.; Augusti-Tocco, G. Induction of cyclic AMP and cyclic GMP 3¦:5¦-cyclic nucleotide phosphodiesterase activities in neuroblastoma lines under differentiating conditions (1997), Int. J. Dev. Neurosci., 15, 309-319.
[Otto-Bruc 1993] Otto-Bruc, A.; Antonny, B.; Vuong, T.M.; Chardin, P.; Chabre, M. Interaction between the retinal cyclic GMP phosphodiesterase inhibitor and transducin. Kinetics and affinity studies (1993), Biochemistry, 32, 8636-8645.
[Oppert 1991b] Oppert, B.; Gonzalez, K.; Hurt, D.; Cunnick, J.; Takemoto, D. Retinal cyclic-GMP phosphodiesterase gamma-subunit: use of mutant synthetic peptides to define function (1991), Biochem. Biophys. Res. Commun., 181, 306-309.
[Oppert 1991c] Oppert, B.; Takemoto, D.J. Identification of the gamma-subunit interaction sites in the retinal cyclic-GMP phosphodiesterase gamma-subunit (1991), Biochem. Biophys. Res. Commun., 178, 474-479.
[Tanaka 2002] Tanaka, S.; Shimooka, S.; Shimomura, H. Changes in phosphodiesterase activity in the developing rat submandibular gland (2002), Arch. Oral Biol., 47, 567-576.
[Kuwayama 2001] Kuwayama, H.; Snippe, H.; Derks, M.; Roelofs, J.; Van Haastert, P.J. Identification and characterization of DdPDE3, a cGMP-selective phosphodiesterase from Dictyostelium (2001), Biochem. J., 353, 635-644.
[Sudo 2000] Sudo, T.; Tachibana, K.; Toga, K.; Tochizawa, S.; Inoue, Y.; Kimura, Y.; Hidaka, H. Potent effects of novel anti-platelet aggregatory cilostamide analogues on recombinant cyclic nucleotide phosphodiesterase isozyme activity (2000), Biochem. Pharmacol., 59, 347-356.
[Francis 2000] Francis, S.H.; Turko, I.V.; Grimes, K.A.; Corbin, J.D. Histidine-607 and histidine-643 provide important interactions for metal support of catalysis in phosphodiesterase-5 (2000), Biochemistry, 39, 9591-9596.
[Okada 2002] Okada, D.; Asakawa, S. Allosteric activation of cGMP-specific, cGMP-binding phosphodiesterase (PDE5) by cGMP (2002), Biochemistry, 41, 9672-9679.
[Giordano 2001] Giordano, D.; De Stefano, M.E.; Citro, G.; Modica, A.; Giorgi, M. Expression of cGMP-binding cGMP-specific phosphodiesterase (PDE5) in mouse tissues and cell lines using an antibody against the enzyme amino-terminal domain (2001), Biochim. Biophys. Acta, 1539, 16-27.
[Liu 2002] Liu, L.; Underwood, T.; Li, H.; Pamukcu, R.; Thompson, W.J. Specific cGMP binding by the cGMP binding domains of cGMP-binding cGMP specific phosphodiesterase (2002), Cell. Signal., 14, 45-51.
[Senzaki 2001] Senzaki, H.; Smith, C.J.; Juang, G.J.; Isoda, T.; Mayer, S.P.; Ohler, A.; Paolocci, N.; Tomaselli, G.F.; Hare, J.M.; Kass, D.A. Cardiac phosphodiesterase 5 (cGMP-specific) modulates beta-adrenergic signaling in vivo and is down-regulated in heart failure (2001), FASEB J., 15, 1718-1726.
[Sopory 2003] Sopory, S.; Balaji, S.; Srinivasan, N.; Visweswariah, S.S. Modeling and mutational analysis of the GAF domain of the cGMP-binding, cGMP-specific phosphodiesterase, PDE5 (2003), FEBS Lett., 539, 161-166.
[O'Grady 2002] O'Grady, S.M.; Jiang, X.; Maniak, P.J.; Birmachu, W.; Scribner, L.R.; Bulbulian, B.; Gullikson, G.W. Cyclic AMP-dependent Cl secretion is regulated by multiple phosphodiesterase subtypes in human colonic epithelial cells (2002), J. Membr. Biol., 185, 137-144.
[Ni 2001] Ni, X.P.; Safai, M.; Gardner, D.G.; Humphreys, M.H. Increased cGMP phosphodiesterase activity mediates renal resistance to ANP in rats with bile duct ligation (2001), Kidney Int., 59, 1264-1273.
[Wang 2001] Wang, P.; Wu, P.; Myers, J.G.; Stamford, A.; Egan, R.W.; Billah, M.M. Characterization of human, dog and rabbit corpus cavernosum type 5 phosphodiesterases (2001), Life Sci., 68, 1977-1987.
[Cote 2000] Cote, R.H. Kinetics and regulation of cGMP binding to noncatalytic binding sites on photoreceptor phosphodiesterase (2000), Methods Enzymol., 315, 646-672.
[Burnett 2005] Burnett, A.L. Phosphodiesterase 5 mechanisms and therapeutic applications (2005), Am. J. Cardiol., 96, 29M-31M.
[Buhimschi 2004] Buhimschi, C.S.; Garfield, R.E.; Weiner, C.P.; Buhimschi, I.A. The presence and function of phosphodiesterase type 5 in the rat myometrium (2004), Am. J. Obstet. Gynecol., 190, 268-274.
[Day 2005] Day, J.P.; Dow, J.A.T.; Houslay, M.D.; Davies, S.A. Cyclic nucleotide phosphodiesterases in Drosophila melanogaster (2005), Biochem. J., 388, 333-342.
[Day 2006] Day, J.P.; Houslay, M.D.; Davies, S.A. A novel role for a Drosophila homologue of cGMP-specific phosphodiesterase in the active transport of cGMP (2006), Biochem. J., 393, 481-488.
[Ko 2004] Ko, W.C.; Shih, C.M.; Lai, Y.H.; Chen, J.H.; Huang, H.L. Inhibitory effects of flavonoids on phosphodiesterase isozymes from guinea pig and their structure-activity relationships (2004), Biochem. Pharmacol., 68, 2087-2094.
[Castro 2006] Castro, L.R.; Verde, I.; Cooper, D.M.; Fischmeister, R. Cyclic guanosine monophosphate compartmentation in rat cardiac myocytes (2006), Circulation, 113, 2221-2228.
[Mochida 2004] Mochida, H.; Noto, T.; Inoue, H.; Yano, K.; Kikkawa, K. T-0156, a novel phosphodiesterase type 5 inhibitor, and sildenafil have different pharmacological effects on penile tumescence and electroretinogram in dogs (2004), Eur. J. Pharmacol., 485, 283-288.
[Kotera 2004] Kotera, J.; Francis, S.H.; Grimes, K.A.; Rouse, A.; Blount, M.A.; Corbin, J.D. Allosteric sites of phosphodiesterase-5 sequester cyclic GMP (2004), Front. Biosci., 9, 378-386.
[Scipioni 2005] Scipioni, A.; Stefanini, S.; Santone, R.; Giorgi, M. Immunohistochemical localisation of PDE5 in Leydig and myoid cells of prepuberal and adult rat testis (2005), Histochem. Cell Biol., 124, 401-407.
[Bischoff 2004] Bischoff, E. Potency, selectivity, and consequences of nonselectivity of PDE inhibition (2004), Int. J. Impot. Res., 16, S11-S14.
[Weeks 2005] Weeks, J.L.; Zoraghi, R.; Beasley, A.; Sekhar, K.R.; Francis, S.H.; Corbin, J.D. High biochemical selectivity of tadalafil, sildenafil and vardenafil for human phosphodiesterase 5A1 (PDE5) over PDE11A4 suggests the absence of PDE11A4 cross-reaction in patients (2005), Int. J. Impot. Res., 17, 5-9.
[Dell'Agli 2005] Dell'Agli, M.; Galli, G.V.; Vrhovsek, U.; Mattivi, F.; Bosisio, E. In vitro inhibition of human cGMP-specific phosphodiesterase-5 by polyphenols from red grapes (2005), J. Agric. Food Chem., 53, 1960-1965.
[Mo 2004] Mo, E.; Amin, H.; Bianco, I.H.; Garthwaite, J. Kinetics of a cellular nitric oxide/cGMP/phosphodiesterase-5 pathway (2004), J. Biol. Chem., 279, 26149-26158.
[Giordano 2004] Giordano, D.; Giorgi, M.; Tata, A.M.; Modica, A.; Augusti-Tocco, G. Expression of PDE5 splice variants during ontogenesis of chick dorsal root ganglia (2004), J. Neurosci. Res., 78, 815-823.
[Belmonte 2005] Belmonte, A.; Ticconi, C.; Dolci, S.; Giorgi, M.; Zicari, A.; Lenzi, A.; Jannini, E.A.; Piccione, E. Regulation of phosphodiesterase 5 expression and activity in human pregnant and non-pregnant myometrial cells by human chorionic gonadotropin (2005), J. Soc. Gynecol. Investig., 12, 570-577.
[Pentia 2005] Pentia, D.C.; Hosier, S.; Collupy, R.A.; Valeriani, B.A.; Cote, R.H. Purification of PDE6 isozymes from mammalian retina (2005), Methods Mol. Biol., 307, 125-140.
[Keravis 2005] Keravis, T.; Thaseldar-Roumie, R.; Lugnier, C. Assessment of phosphodiesterase isozyme contribution in cell and tissue extracts (2005), Methods Mol. Biol., 307, 63-74.
[Su 2006] Su, Y.H.; Vacquier, V.D. Cyclic GMP-specific phosphodiesterase-5 regulates motility of sea urchin spermatozoa (2006), Mol. Biol. Cell, 17, 114-121.
[Mancina 2005] Mancina, R.; Filippi, S.; Marini, M.; Morelli, A.; Vignozzi, L.; Salonia, A.; Montorsi, F.; Mondaini, N.; Vannelli, G.B.; Donati, S.; Lotti, F.; Forti, G.; Maggi, M. Expression and functional activity of phosphodiesterase type 5 in human and rabbit vas deferens (2005), Mol. Hum. Reprod., 11, 107-115.
[Blount 2004] Blount, M.A.; Beasley, A.; Zoraghi, R.; Sekhar, K.R.; Bessay, E.P.; Francis, S.H.; Corbin, J.D. Binding of tritiated sildenafil, tadalafil, or vardenafil to the phosphodiesterase-5 catalytic site displays potency, specificity, heterogeneity, and cGMP stimulation (2004), Mol. Pharmacol., 66, 144-152.
[Wunder 2005] Wunder, F.; Tersteegen, A.; Rebmann, A.; Erb, C.; Fahrig, T.; Hendrix, M. Characterization of the first potent and selective PDE9 inhibitor using a cGMP reporter cell line (2005), Mol. Pharmacol., 68, 1775-1781.
[White 2004] White, J.B.; Thompson, W.J.; Pittler, S.J. Characterization of 3',5' cyclic nucleotide phosphodiesterase activity in Y79 retinoblastoma cells: absence of functional PDE6 (2004), Mol. Vis., 10, 738-749.
[Bender 2004] Bender, A.T.; Beavo, J.A. Specific localized expression of cGMP PDEs in Purkinje neurons and macrophages (2004), Neurochem. Int., 45, 853-857.
[Waldkirch 2005] Waldkirch, E.; Uckert, S.; Yildirim, H.; Sohn, M.; Jonas, U.; Stief, C.G.; Andersson, K.E.; Hedlund, P. Cyclic AMP-specific and cyclic GMP-specific phosphodiesterase isoenzymes in human cavernous arteries--immunohistochemical distribution and functional significance (2005), World J. Urol., 23, 405-410.
[Werkstroem 2006] Werkstroem, V.; Svensson, A.; Andersson, K.E.; Hedlund, P. Phosphodiesterase 5 in the female pig and human urethra: morphological and functional aspects (2006), BJU Int., 98, 414-423.
[Uckert 2006] Uckert, S.; Oelke, M.; Stief, C.G.; Andersson, K.E.; Jonas, U.; Hedlund, P. Immunohistochemical distribution of cAMP- and cGMP-phosphodiesterase (PDE) isoenzymes in the human prostate (2006), Eur. Urol., 49, 740-745.
[Day 2008] Day, J.P.; Cleghon, V.; Houslay, M.D.; Davies, S.A. Regulation of a Drosophila melanogaster cGMP-specific phosphodiesterase by prenylation and interaction with a prenyl-binding protein (2008), Biochem. J., 414, 363-374.
[Almeida 2008] Almeida, C.B.; Traina, F.; Lanaro, C.; Canalli, A.A.; Saad, S.T.; Costa, F.F.; Conran, N. High expression of the cGMP-specific phosphodiesterase, PDE9A, in sickle cell disease (SCD) and the effects of its inhibition in erythroid cells and SCD neutrophils (2008), Br. J. Haematol., 142, 836-844.
[Domek-Lopacinska 2008] Domek-Lopacinska, K.; Strosznajder, J.B. The effect of selective inhibition of cyclic GMP hydrolyzing phosphodiesterases 2 and 5 on learning and memory processes and nitric oxide synthase activity in brain during aging (2008), Brain Res., 1216, 68-77.
[Eros 2008] Eros, D.; Szantai-Kis, C.; Kiss, R.; Keri, G.; Hegymegi-Barakonyi, B.; Koevesdi, I.; Orfi, L. Structure-activity relationships of PDE5 inhibitors (2008), Curr. Med. Chem., 15, 1570-1585.
[Guo 2008] Guo, L.W.; Ruoho, A.E. The retinal cGMP phosphodiesterase gamma-subunit - a chameleon (2008), Curr. Protein Pept. Sci., 9, 611-625.
[Wang 2008] Wang, S.; Ning, G.; Chen, X.; Yang, J.; Ouyang, H.; Zhang, H.; Tai, P.; Mu, X.; Zhou, B.; Zhang, M.; Xia, G. PDE5 modulates oocyte spontaneous maturation via cGMP-cAMP but not cGMP-PKG signaling (2008), Front. Biosci., 13, 7087-7095.
[Chan 2008] Chan, A.L.; Huang, H.L.; Chien, H.C.; Chen, C.M.; Lin, C.N.; Ko, W.C. Inhibitory effects of quercetin derivatives on phosphodiesterase isozymes and high-affinity [3H]-rolipram binding in guinea pig tissues (2008), Invest. New Drugs, 26, 417-424.
[Davis 2008] Davis, R.J.; Tosi, J.; Janisch, K.M.; Kasanuki, J.M.; Wang, N.K.; Kong, J.; Tsui, I.; Cilluffo, M.; Woodruff, M.L.; Fain, G.L.; Lin, C.S.; Tsang, S.H. Functional rescue of degenerating photoreceptors in mice homozygous for a hypomorphic cGMP phosphodiesterase 6 b allele (Pde6bH620Q) (2008), Invest. Ophthalmol. Vis. Sci., 49, 5067-5076.
[Maschi 2008] Maschi, O.; Cero, E.D.; Galli, G.V.; Caruso, D.; Bosisio, E.; DellAgli, M. Inhibition of human cAMP-phosphodiesterase as a mechanism of the spasmolytic effect of Matricaria recutita L (2008), J. Agric. Food Chem., 56, 5015-5020.
[Reingruber 2008] Reingruber, J.; Holcman, D. Estimating the rate constant of cyclic GMP hydrolysis by activated phosphodiesterase in photoreceptors (2008), J. Chem. Phys., 129, 145102.
[Nishiwaki 2008] Nishiwaki, Y.; Komori, A.; Sagara, H.; Suzuki, E.; Manabe, T.; Hosoya, T.; Nojima, Y.; Wada, H.; Tanaka, H.; Okamoto, H.; Masai, I. Mutation of cGMP phosphodiesterase 6alpha-subunit gene causes progressive degeneration of cone photoreceptors in zebrafish (2008), Mech. Dev., 125, 932-946.
[Chen 2008] Chen, J.; Yoshida, T.; Bitensky, M.W. Light-induced translocation of cyclic-GMP phosphodiesterase on rod disc membranes in rat retina (2008), Mol. Vis., 14, 2509-2517.
[Song 2008] Song, J.; Guo, L.W.; Muradov, H.; Artemyev, N.O.; Ruoho, A.E.; Markley, J.L. Intrinsically disordered gamma-subunit of cGMP phosphodiesterase encodes functionally relevant transient secondary and tertiary structure (2008), Proc. Natl. Acad. Sci. USA, 105, 1505-1510.
[Goncalves 2009] Goncalves, R.L.; Lugnier, C.; Keravis, T.; Lopes, M.J.; Fantini, F.A.; Schmitt, M.; Cortes, S.F.; Lemos, V.S. The flavonoid dioclein is a selective inhibitor of cyclic nucleotide phosphodiesterase type 1 (PDE1) and a cGMP-dependent protein kinase (PKG) vasorelaxant in human vascular tissue (2009), Eur. J. Pharmacol., 620, 78-83.
[Chen 2009] Chen, C.Y.; Chang, Y.H.; Bau, D.T.; Huang, H.J.; Tsai, F.J.; Tsai, C.H.; Chen, C.Y. Discovery of potent inhibitors for phosphodiesterase 5 by virtual screening and pharmacophore analysis (2009), Acta Pharmacol. Sin., 30, 1186-1194.
[Tsertsvadze 2009] Tsertsvadze, A.; Fink, H.A.; Yazdi, F.; MacDonald, R.; Bella, A.J.; Ansari, M.T.; Garritty, C.; Soares-Weiser, K.; Daniel, R.; Sampson, M.; Fox, S.; Moher, D.; Wilt, T.J. Oral phosphodiesterase-5 inhibitors and hormonal treatments for erectile dysfunction: a systematic review and meta-analysis (2009), Ann. Intern. Med., 151, 650-661.
[Tollefson 2010] Tollefson, M.B.; Acker, B.A.; Jacobsen, E.J.; Hughes, R.O.; Walker, J.K.; Fox, D.N.; Palmer, M.J.; Freeman, S.K.; Yu, Y.; Bond, B.R. 1-(2-(2,2,2-Trifluoroethoxy)ethyl)-1H-pyrazolo[4,3-d]pyrimidines as potent phosphodiesterase 5 (PDE5) inhibitors (2010), Bioorg. Med. Chem. Lett., 20, 3125-3128.
[Taylor 2009] Taylor, J.; Baldo, O.B.; Storey, A.; Cartledge, J.; Eardley, I. Differences in side-effect duration and related bother levels between phosphodiesterase type 5 inhibitors (2009), BJU Int., 103, 1392-1395.
[Cortes-Gonzalez 2009] Cortes-Gonzalez, J.R.; Glina, S. Have phosphodiesterase-5 inhibitors changed the indications for penile implants? (2009), BJU Int., 103, 1518-1521.
[Matsumoto 2009] Matsumoto, S.; Hanai, T.; Uemura, H.; Levin, R.M. Effects of chronic treatment with vardenafil, a phosphodiesterase 5 inhibitor, on female rat bladder in a partial bladder outlet obstruction model (2009), BJU Int., 103, 987-990.
[Tamimi 2010] Tamimi, N.A.; Mincik, I.; Haughie, S.; Lamb, J.; Crossland, A.; Ellis, P. A placebo-controlled study investigating the efficacy and safety of the phosphodiesterase type 5 inhibitor UK-369,003 for the treatment of men with lower urinary tract symptoms associated with clinical benign prostatic hyperplasia (2010), BJU Int., 106, 674-680.
[Kim 2009] Kim, T.E.; Kim, B.H.; Kim, J.R.; Lim, K.S.; Hong, J.H.; Kim, K.P.; Kim, H.S.; Shin, S.G.; Jang, I.J.; Yu, K.S. Effect of food on the pharmacokinetics of the oral phosphodiesterase 5 inhibitor udenafil for the treatment of erectile dysfunction (2009), Br. J. Clin. Pharmacol., 68, 43-46.
[Murthy 2008b] Murthy, K.S. Contractile agonists attenuate cGMP levels by stimulating phosphorylation of cGMP-specific PDE5; an effect mediated by RhoA/PKC-dependent inhibition of protein phosphatase 1 (2008), Br. J. Pharmacol., 153, 1214-1224.
[Radovits 2009] Radovits, T.; Boemicke, T.; Koekeny, G.; Arif, R.; Loganathan, S.; Kecsan, K.; Korkmaz, S.; Barnucz, E.; Sandner, P.; Karck, M.; Szabo, G. The phosphodiesterase-5 inhibitor vardenafil improves cardiovascular dysfunction in experimental diabetes mellitus (2009), Br. J. Pharmacol., 156, 909-919.
[Ibishev 2009] Ibishev, K.h.S. Efficiency of combined therapy with impaza and type 5 phosphodiesterase inhibitors in prophylactics of posttraumatic erectile dysfunction (2009), Bull. Exp. Biol. Med., 148, 322-324.
[Schaefer 2009] Schaefer, S.; Ellinghaus, P.; Janssen, W.; Kramer, F.; Lustig, K.; Milting, H.; Kast, R.; Klein, M. Chronic inhibition of phosphodiesterase 5 does not prevent pressure-overload-induced right-ventricular remodelling (2009), Cardiovasc. Res., 82, 30-39.
[Toque 2009] Toque, H.A.; Priviero, F.B.; Zemse, S.M.; Antunes, E.; Teixeira, C.E.; Webb, R.C. Effect of the phosphodiesterase 5 inhibitors sildenafil, tadalafil and vardenafil on rat anococcygeus muscle: functional and biochemical aspects (2009), Clin. Exp. Pharmacol. Physiol., 36, 358-366.
[Sun 2010] Sun, X.Z.; Li, Z.F.; Liu, Y.; Fang, P.; Li, M.X. Inhibition of cGMP phosphodiesterase 5 suppresses matrix metalloproteinase-2 production in pulmonary artery smooth muscles cells (2010), Clin. Exp. Pharmacol. Physiol., 37, 362-367.
[Gotshall 2009] Gotshall, R.W.; Hamilton, K.L.; Foreman, B.; van Patot, M.C.; Irwin, D.C. Glutaraldehyde-polymerized bovine hemoglobin and phosphodiesterase-5 inhibition (2009), Crit. Care Med., 37, 1988-1993.
[Kato 2009] Kato, N.; Mashita, Y.; Kato, S.; Mitsufuji, S.; Yoshikawa, T.; Takeuchi, K. Sildenafil, an inhibitor of phosphodiesterase subtype 5, prevents indomethacin-induced small-intestinal ulceration in rats via a NO/cGMP-dependent mechanism (2009), Digest. Dis. Sci., 54, 2346-2356.
[Laties 2009] Laties, A.M. Vision disorders and phosphodiesterase type 5 inhibitors: a review of the evidence to date (2009), Drug Saf., 32, 1-18.
[Barren 2009] Barren, B.; Gakhar, L.; Muradov, H.; Boyd, K.K.; Ramaswamy, S.; Artemyev, N.O. Structural basis of phosphodiesterase 6 inhibition by the C-terminal region of the gamma-subunit (2009), EMBO J., 28, 3613-3622.
[Liu 2008] Liu, C.Q.; Leung, F.P.; Lee, V.W.; Lau, C.W.; Yao, X.; Lu, L.; Huang, Y. Prevention of nitroglycerin tolerance in vitro by T0156, a selective phosphodiesterase type 5 inhibitor (2008), Eur. J. Pharmacol., 590, 250-254.
[Korkmaz 2009] Korkmaz, S.; Radovits, T.; Barnucz, E.; Neugebauer, P.; Arif, R.; Hirschberg, K.; Loganathan, S.; Seidel, B.; Karck, M.; Szabo, G. Dose-dependent effects of a selective phosphodiesterase-5-inhibitor on endothelial dysfunction induced by peroxynitrite in rat aorta (2009), Eur. J. Pharmacol., 615, 155-162.
[Sejima 2009] Sejima, H.; Tominaga, K.; Egawa, T.; Ikeda, M.; Shibuya, K.; Kameyama, N.; Yamauchi, A.; Shuto, H.; Kataoka, Y. Gender differences in tail-skin flushing induced by nitrates and phosphodiesterase type 5 inhibitors in a climacteric mouse model (2009), Eur. J. Pharmacol., 624, 66-70.
[Koehler 2009] Koehler, T.S.; McVary, K.T. The relationship between erectile dysfunction and lower urinary tract symptoms and the role of phosphodiesterase type 5 inhibitors (2009), Eur. Urol., 55, 38-48.
[Gur 2008] Gur, S.; Sikka, S.C.; Hellstrom, W.J. Novel phosphodiesterase-5 (PDE5) inhibitors in the alleviation of erectile dysfunction due to diabetes and ageing-induced oxidative stress (2008), Expert Opin. Investig. Drugs, 17, 855-864.
[Cheon 2009] Cheon, Y.K.; Cho, Y.D.; Moon, J.H.; Im, H.H.; Jung, Y.; Lee, J.S.; Lee, M.S.; Shim, C.S. Effects of vardenafil, a phosphodiesterase type-5 inhibitor, on sphincter of Oddi motility in patients with suspected biliary sphincter of Oddi dysfunction (2009), Gastrointest. Endosc., 69, 1111-1116.
[Speranza 2009] Speranza, L.; Franceschelli, S.; Pesce, M.; Vinciguerra, I.; De Lutiis, M.A.; Grilli, A.; Felaco, M.; Patruno, A. Phosphodiesterase type-5 inhibitor and oxidative stress (2009), Int. J. Immunopathol. Pharmacol., 21, 879-889.
[Das 2008] Das, A.; Xi, L.; Kukreja, R.C. Protein kinase G-dependent cardioprotective mechanism of phosphodiesterase-5 inhibition involves phosphorylation of ERK and GSK3beta (2008), J. Biol. Chem., 283, 29572-29585.
[Muradov 2009] Muradov, H.; Boyd, K.K.; Haeri, M.; Kerov, V.; Knox, B.E.; Artemyev, N.O. Characterization of human cone phosphodiesterase-6 ectopically expressed in Xenopus laevis rods (2009), J. Biol. Chem., 284, 32662-32669.
[Iseri 2009] Iseri, S.O.; Ersoy, Y.; Ercan, F.; Yuksel, M.; Atukeren, P.; Gumustas, K.; Alican, I. The effect of sildenafil, a phosphodiesterase-5 inhibitor, on acetic acid-induced colonic inflammation in the rat (2009), J. Gastroenterol. Hepatol., 24, 1142-1148.
[Botha 2009] Botha, P.; Parry, G.; Dark, J.H.; Macgowan, G.A. Acute hemodynamic effects of intravenous sildenafil citrate in congestive heart failure: comparison of phosphodiesterase type-3 and -5 inhibition (2009), J. Heart Lung Transplant., 28, 676-682.
[Okuyucu 2009] Okuyucu, S.; Guven, O.E.; Akoglu, E.; Ucar, E.; Dagli, S. Effect of phosphodiesterase-5 inhibitor on hearing (2009), J. Laryngol. Otol., 123, 718-722.
[Hughes 2010] Hughes, R.O.; Rogier, D.J.; Jacobsen, E.J.; Walker, J.K.; Macinnes, A.; Bond, B.R.; Zhang, L.L.; Yu, Y.; Zheng, Y.; Rumsey, J.M.; Walgren, J.L.; Curtiss, S.W.; Fobian, Y.M.; Heasley, S.E.; Cubbage, J.W.; Moon, J.B.; Brown, D.L.; Acker, B.A.; Maddux, T.M.; Tollefson, M.B.; Mischke, B.V.; Owen, D.R.; Freskos, J.N.; Molyneaux, J.M.; Benson, A.G.; Blevis-Bal, R.M. Design, synthesis, and biological evaluation of 3-[4-(2-hydroxyethyl)piperazin-1-yl]-7-(6-methoxypyridin-3-yl)-1-(2-propoxyethyl)pyrido[3,4-b]pyrazin-2(1H)-one, a potent, orally active, brain penetrant inhibitor of phosphodiesterase 5 (PDE5) (2010), J. Med. Chem., 53, 2656-2660.
[Pifarre 2010] Pifarre, P.; Prado, J.; Giralt, M.; Molinero, A.; Hidalgo, J.; Garcia, A. Cyclic GMP phosphodiesterase inhibition alters the glial inflammatory response, reduces oxidative stress and cell death and increases angiogenesis following focal brain injury (2010), J. Neurochem., 112, 807-817.
[Zou 2008] Zou, P.; Hou, P.; Oh, S.S.; Ge, X.; Bloodworth, B.C.; Low, M.Y.; Koh, H.L. Identification of benzamidenafil, a new class of phosphodiesterase-5 inhibitor, as an adulterant in a dietary supplement (2008), J. Pharm. Biomed. Anal., 47, 255-259.
[Donato 2009] Donato, M.A.; Saraiva, K.L.; Soares e Silva, A.K.; Wanderley, M.I.; Peixoto, C.A. Follicle development and luteal cell morphology altered by phosphodiesterase-5 inhibitor (2009), Micron, 40, 845-850.
[Taylor 2008] Taylor, C.J.; McRobert, L.; Baker, D.A. Disruption of a Plasmodium falciparum cyclic nucleotide phosphodiesterase gene causes aberrant gametogenesis (2008), Mol. Microbiol., 69, 110-118.
[Rybalkina 2010] Rybalkina, I.G.; Tang, X.B.; Rybalkin, S.D. Multiple affinity states of cGMP-specific phosphodiesterase for sildenafil inhibition defined by cGMP-dependent and cGMP-independent mechanisms (2010), Mol. Pharmacol., 77, 670-677.
[Li 2009] Li, M.; Sun, X.; Li, Z.; Liu, Y. Inhibition of cGMP phosphodiesterase 5 suppresses serotonin signalling in pulmonary artery smooth muscles cells (2009), Pharmacol. Res., 59, 312-318.
[Clark 2009] Clark, A.S.; Meerts, S.H.; Guarraci, F.A. Zaprinast, a phosphodiesterase type-5 inhibitor, alters paced mating behavior in female rats (2009), Physiol. Behav., 96, 289-293.
[Al-Shaiji 2009] Al-Shaiji, T.F.; Brock, G.B. Peyronie’s disease: evolving surgical management and the role of phosphodiesterase 5 inhibitors (2009), ScientificWorldJournal, 9, 822-845.
[Crosby 2009] Crosby, R.; Yarber, W.L.; Sanders, S.A.; Graham, C.A. Is phosphodiesterase type 5 inhibitor use associated with condom breakage? (2009), Sex. Transm. Infect., 85, 404-405.
[Wang 2009] Wang, H.G.; Yan, X.Y.; Cai, Y.M.; Wang, H.G.; Chen, J.Y. The effect of phosphodiesterase isoenzyme 5 inhibitors on ureteropelvic junction obstruction in rabbits (2009), Urol. Int., 83, 316-322.
[Tsang 2011] Tsang, S.H.; Woodruff, M.L.; Lin, C.S.; Jacobson, B.D.; Naumann, M.C.; Hsu, C.W.; Davis, R.J.; Cilluffo, M.C.; Chen, J.; Fain, G.L. Effect of the ILE86TER mutation in the gamma subunit of cGMP phosphodiesterase (PDE6) on rod photoreceptor signaling (2011), Cell. Signal., 24, 181-188.
[Giachini 2011] Giachini, F.R.; Lima, V.V.; Carneiro, F.S.; Tostes, R.C.; Webb, R.C. Decreased cGMP level contributes to increased contraction in arteries from hypertensive rats: role of phosphodiesterase 1 (2011), Hypertension, 57, 655-663.
[Tosi 2011] Tosi, J.; Davis, R.J.; Wang, N.K.; Naumann, M.; Lin, C.S.; Tsang, S.H. shRNA knockdown of guanylate cyclase 2e or cyclic nucleotide gated channel alpha 1 increases photoreceptor survival in a cGMP phosphodiesterase mouse model of retinitis pigmentosa (2011), J. Cell. Mol. Med., 15, 1778-1787.
[Yamazaki 2010a] Yamazaki, A.; Bondarenko, V.A.; Matsuura, I.; Tatsumi, M.; Kurono, S.; Komori, N.; Matsumoto, H.; Hayashi, F.; Yamazaki, R.K.; Usukura, J. Mechanism for the regulation of mammalian cGMP phosphodiesterase6. 1: identification of its inhibitory subunit complexes and their roles (2010), Mol. Cell. Biochem., 339, 215-233.
[Yamazaki 2010b] Yamazaki, A.; Tatsumi, M.; Bondarenko, V.A.; Kurono, S.; Komori, N.; Matsumoto, H.; Matsuura, I.; Hayashi, F.; Yamazaki, R.K.; Usukura, J. Mechanism for the regulation of mammalian cGMP phosphodiesterase6. 2: isolation and characterization of the transducin-activated form (2010), Mol. Cell. Biochem., 339, 235-251.
[Chu 2010] Chu, U.B.; Song, J.; Mavlyutov, T.A.; Guo, L.W. In vitro interaction of tubulin with the photoreceptor cGMP phosphodiesterase gamma-subunit (2010), Neurosci. Lett., 482, 225-229.
[Kelly 2014] Kelly, M.P.; Adamowicz, W.; Bove, S.; Hartman, A.J.; Mariga, A.; Pathak, G.; Reinhart, V.; Romegialli, A.; Kleiman, R.J. Select 3,5-cyclic nucleotide phosphodiesterases exhibit altered expression in the aged rodent brain (2014), Cell. Signal., 26, 383-397.
[Kuechler 2018] Kuechler, P.; Zimmermann, G.; Winzker, M.; Janning, P.; Waldmann, H.; Ziegler, S. Identification of novel PDEdelta interacting proteins (2018), Bioorg. Med. Chem., 26, 1426-1434 .
[Guo 2015] Guo, L.; Luo, L.; Ju, R.; Chen, C.; Zhu, L.; Li, J.; Yu, X.; Ye, C.; Zhang, D. Carboxyamidotriazole A novel inhibitor of both cAMP-phosphodiesterases and cGMP-phosphodiesterases (2015), Eur. J. Pharmacol., 746, 14-21 .